Divergent metabolic fates of the molecular carriers of dietary DHA
Enrichment of brain docosahexaenoic acid (DHA) is highly dependent upon the molecular carrier of dietary DHA: Lysophosphatidylcholine is more efficient than either phosphatidylcholine or triacylglycerol. Dhavamani Sugasini, et al. J Nutr Biochem. ;74:108231-108231. PMC6885117, F8

Proposed mechanisms for the differential effects of the three dietary DHA carriers. 1. DHA from TAG is hydrolyzed by the pancreatic lipase to free DHA and monacyl glycerol (MAG) in the intestine, which are then absorbed as TAG-DHA in chylomicrons (CM). Free DHA is released by lipolysis of the TAG-DHA of CM by lipoprotein lipase at the endothelial surface of various tissues, especially adipose tissue, heart, and skeletal muscle, and is taken up by the tissues. The TAG-depleted CM remnants are taken up by the liver, which assimilates the DHA into cell membrane lipids or incorporates it into VLDL for transport to other tissues. 2. Di-DHA PC is hydrolyzed to free DHA (green) and LPC-DHA (red) by pancreatic phospholipase A2 in the intestine. The free DHA released from PC follows the same metabolic path as the free DHA released from dietary TAG-DHA. The released sn-1 DHA LPC, on the other hand is either incorporated into PC of chylomicrons, or possibly enters the blood directly as LPC. Part of the DHA taken up by the liver in the form of PC is remodeled and secreted into the blood as sn-2 DHA LPC. Small amounts of sn-2 DHA LPC may also be formed from the TAG-DHA taken up by the liver. Both sn-1 and sn-2 isomers of LPC-DHA are transported by the Mfsd2a pathway into the brain and increase the net content of brain DHA. Free DHA, which is generated by lipolysis and is albumin bound in the plasma, has also been shown to enter the brain apparently by passive diffusion, but unlike LPC-DHA, does not increase the net amount of brain DHA. 3. Dietary LPC-DHA follows the same metabolic pathway as the LPC-DHA released from the hydrolysis of di-DHA PC, and increases brain DHA content.

Automatic matches of the figure's words to Homo sapiens gene names (unchecked): FATE1, SLC38A5, SLC38A3, MFSD2A
